MNXR153161: CDP glucose 4 6 dehydratase

Reaction: CDP-4-dehydro-6-deoxy-alpha-D-glucose (MNXM1370) + H2O (WATER) = CDP-glucose (MNXM731663)
Not balanced or not checked.
Compounds:
- CDP-4-dehydro-6-deoxy-alpha-D-glucose (MNXM1370; chebi:138808), C15H21N3O15P2, charge -2, SMILES C[C@H]1O[C@H](OP(=O)([O-])OP(=O)([O-])OC[C@H]2O[C@@H](N3C=CC(N)=NC3=O)[C@H](O)[C@@H]2O)[C@H](O)[C@@H](O)C1=O
- H2O (WATER; mnx:WATER), H2O, charge 0, SMILES [H]O[H]
- CDP-glucose (MNXM731663; biggM:cdpglc)
EC numbers: 4.2.1.45 (CDP-glucose 4,6-dehydratase)

The same reaction in each source database:
- BiGG CDPGLC46DH (CDP glucose 4 6 dehydratase): H2O H2O + CDP-4-dehydro-6-deoxy-D-glucose = CDP-glucose
